Regulator: ESR1 (estrogen receptor 1)
Organism: Homo sapiens
Source: CollecTRI2 (part 1 of 4)
Regulator class: DNA-binding transcription factor
Content: signed links from curated resources and from text mining of abstracts (ExTRI2); counts in brackets are statements of an increase or a decrease

Activated targets (898):
- ABCA1: ExTRI2 (2 up, 0 down); PMID 21900603, 24398697
- ABCB1: ExTRI2 (5 up, 0 down); PMID 24685904, 24786296, 29937544, 29029490, 12174911
- ABCB4: ExTRI2; PMID 30830211
- ABCC11: ExTRI2 (2 up, 0 down); PMID 18310281
- ABCC3: ExTRI2, GEREDB (6 up, 0 down); PMID 15456840, 23747343, 23077105, 22585709
- ABCG1: ExTRI2 (2 up, 0 down); PMID 24398697, 28982861
- ABCG2: ExTRI2, TRRUST, NTNU Curated, DoRothEA_A (18 up, 6 down); PMID 10342828, 14973083, 15695404, 17878748, 19967559, 20705611, 22098950, 23592396 and 8 more
- ACE2 (angiotensin converting enzyme 2): ExTRI2, GEREDB; PMID 18192335, 26078188
- ACHE (acetylcholinesterase (Yt blood group)): ExTRI2 (5 up, 0 down); PMID 19003112, 31034797
- ACOD1: ExTRI2; PMID 12746293
- ACOX2 (acyl-CoA oxidase 2): ExTRI2; PMID 26183823
- ACSL3: ExTRI2; PMID 23512947
- ACSS1: ExTRI2 (2 up, 0 down); PMID 35263700
- ACSS2: ExTRI2; PMID 35263700
- ACVRL1: ExTRI2; PMID 32517280
- ADA: ExTRI2 (6 up, 0 down); PMID 9886828, 11357058, 29506637
- ADAM10: ExTRI2 (3 up, 0 down); PMID 20849853, 37722967, 23977176, 31952790
- ADAM9: ExTRI2 (4 up, 0 down); PMID 26592768
- ADAMTS1: ExTRI2; PMID 34348778
- ADCYAP1: ExTRI2, HTRI (2 up, 0 down); PMID 20034404, 16181705, 37435939
- ADCYAP1R1 (ADCYAP receptor type I): ExTRI2 (2 up, 0 down); PMID 27959335
- ADGRG7: ExTRI2; PMID 30598481
- ADIPOQ: ExTRI2; PMID 18719660, 20715175, 24095646, 35197230
- ADM (adrenomedullin): ExTRI2; PMID 16461929
- ADORA1: ExTRI2, HTRI, DoRothEA_A; PMID 18414489, 19376833, 19935720
- ADRA2C: ExTRI2; PMID 37773889
- ADRB1: ExTRI2; PMID 14718598
- AGER: ExTRI2; PMID 15878629
- AGR2: ExTRI2 (2 up, 1 down); PMID 29796176, 20531310, 23635006, 25100862, 18991936, 28238761, 25956506
- AGR3: ExTRI2 (2 up, 0 down); PMID 32724387, 34519905
- AGT: ExTRI2 (5 up, 1 down); PMID 30677511, 10221773, 9931090, 9931457, 1597163, 8142296, 1592349, 21536991
- AGTR1: ExTRI2 (2 up, 0 down); PMID 27122368, 19487683
- AGTR2: ExTRI2, GEREDB; PMID 18192335, 29860295, 33333130
- AHR (aryl hydrocarbon receptor): ExTRI2, TRRUST (6 up, 4 down); PMID 10620335, 20716622, 15964790, 22127542, 19447902, 28618207, 19604390, 19901195 and 6 more
- AHSG (alpha 2-HS glycoprotein): ExTRI2 (2 up, 0 down); PMID 24504099
- AIF1: ExTRI2; PMID 20944424
- AKR1C3: ExTRI2; PMID 20036328
- AKT1: ExTRI2, DoRothEA_A (44 up, 5 down); PMID 18845176, 34791100, 32430040, 12554767, 29507656, 23880059, 23874830, 19035092 and 41 more
- AKT2: ExTRI2, DoRothEA_A (3 up, 0 down); PMID 27175587, 11507039
- ALDH3A1: ExTRI2 (2 up, 0 down); PMID 12604190
- ALPP: ExTRI2 (9 up, 0 down); PMID 34723490, 21288452, 15013846, 30069950, 16534752, 25410727, 16234977
- AMH (anti-Mullerian hormone): ExTRI2, TRRUST, NTNU Curated (8 up, 0 down); PMID 13678390, 31735954, 35712256, 22689696, 32934281
- ANO1: ExTRI2; PMID 29156699
- ANXA1: ExTRI2 (2 up, 0 down); PMID 19208747, 23542418, 36867680, 26657294
- ANXA3: ExTRI2; PMID 28292026
- APAF1: ExTRI2; PMID 20920219
- APEX1 (apurinic/apyrimidinic endodeoxyribonuclease 1): ExTRI2; PMID 34440244
- APLN: ExTRI2 (13 up, 1 down); PMID 6804580, 33497359
- APOA1: ExTRI2, DoRothEA_A (14 up, 5 down); PMID 34904415, 24963805, 18005483, 17532863, 9535920, 11714848, 23293065, 21816233 and 1 more
- APOA4: ExTRI2; PMID 29263093, 25051443
- APOB: ExTRI2; PMID 34111322
- APOBEC3A: ExTRI2 (3 up, 0 down); PMID 31228270, 31930332
- APOBEC3B: ExTRI2 (4 up, 1 down); PMID 31930332, 26682542, 31357602, 32256817, 25123150
- APOM: ExTRI2 (4 up, 0 down); PMID 21816233, 28359281
- AQP3 (aquaporin 3 (Gill blood group)): ExTRI2 (3 up, 0 down); PMID 37062485, 26219409
- AQP4: ExTRI2; PMID 21641993
- AQP5: ExTRI2 (7 up, 0 down); PMID 35264956, 37062485, 16999734, 26679484, 27556454, 24114055
- AQP7: ExTRI2 (4 up, 0 down); PMID 30888885, 31062612
- ARAF: ExTRI2; PMID 12432273
- ARC: ExTRI2 (2 up, 0 down); PMID 20036314, 19159662
- AREG: ExTRI2, GEREDB, NTNU Curated (5 up, 0 down); PMID 16261397, 17486082, 23864650, 31838731, 34877472, 26527289, 33163938, 17369357 and 6 more
- ARG1: ExTRI2; PMID 32391010
- ARHGAP35: ExTRI2; PMID 28472954
- ARID4A: ExTRI2; PMID 16873370
- ARSD: ExTRI2; PMID 34725332
- ARTN: ExTRI2; PMID 20305694
- ASIC3: ExTRI2 (3 up, 0 down); PMID 30114476
- ASXL2: ExTRI2; PMID 26640146
- ATF2: ExTRI2; PMID 15544930
- ATF3: ExTRI2 (2 up, 0 down); PMID 24880616, 25486199, 17437852
- ATG7: ExTRI2; PMID 30890499
- ATP12A: ExTRI2; PMID 29416685
- AURKA: ExTRI2, GEREDB, NTNU Curated (10 up, 1 down); PMID 18497064, 21761334, 21761347, 18469155, 29202611
- AURKC: ExTRI2; PMID 16020485
- AVP: ExTRI2, TRRUST, TFactS, DoRothEA_A (4 up, 0 down); PMID 11089536, 14960012, 23584859, 20298751, 15591140, 26200092, 30887585, 12436923
- AXIN2: ExTRI2, DoRothEA_A; PMID 11940574
- AXL: ExTRI2; PMID 19671800
- B4GALT1: ExTRI2; PMID 22982306
- BAG1 (BAG cochaperone 1): ExTRI2 (2 up, 1 down); PMID 23271418, 12902980, 30747221
- BAG3: ExTRI2 (4 up, 0 down); PMID 33240426, 23271418
- BAK1: ExTRI2; PMID 10800077
- BARD1: ExTRI2, HTRI; PMID 17275994, 20060929
- BAX: ExTRI2 (7 up, 2 down); PMID 30115961, 22014978, 20340172, 21799188, 15886208, 22306083, 21703280, 22553917 and 3 more
- BCAS3: ExTRI2, GEREDB; PMID 17505058, 16617102
- BCKDHB: ExTRI2; PMID 16093440
- BCL2: ExTRI2, HTRI, TRRUST, DoRothEA_A (44 up, 6 down); PMID 10542244, 18414489, 19148464, 11261829, 9306964, 18021179, 19264808, 23271418 and 51 more
- BCL2A1: ExTRI2 (2 up, 0 down); PMID 36853387
- BCL2L11: ExTRI2 (2 up, 1 down); PMID 17287517, 15886208
- BCL2L2: ExTRI2 (4 up, 0 down); PMID 36853387, 17287517
- BCRP1: ExTRI2 (3 up, 0 down); PMID 17823853, 22340044
- BCYRN1: ExTRI2; PMID 27277684
- BDNF: ExTRI2, TFactS (6 up, 1 down); PMID 37240356, 7479947, 38043834, 27254005, 38001940, 33705592, 28544903, 29137402 and 2 more
- BECN1: ExTRI2; PMID 28292026
- BGLAP: ExTRI2 (7 up, 1 down); PMID 32897066, 28742995, 23829885, 18555764, 18708178, 16234977, 12747011, 17614350 and 1 more
- BIK: ExTRI2; PMID 22855140, 27845892
- BIRC5 (baculoviral IAP repeat containing 5): ExTRI2, NTNU Curated (2 up, 0 down); PMID 17699779, 32155884
- BLM: ExTRI2, TRRUST, DoRothEA_A (5 up, 0 down); PMID 17268063, 23770852
- BMP2: ExTRI2, NTNU Curated (9 up, 0 down); PMID 12511606, 33029744, 17513867, 25897495
- BMP6: ExTRI2, DoRothEA_A (7 up, 1 down); PMID 16232348, 15040833, 23829885, 17574840, 31524275, 24749350
- BMP7: ExTRI2; PMID 31524275
- BRCA1: ExTRI2, TRRUST, NTNU Curated (24 up, 3 down); PMID 11782371, 16229810, 16489025, 17922032, 9655254, 27420286, 24586743, 18377656 and 18 more
- BRCA2: ExTRI2, NTNU Curated (10 up, 1 down); PMID 18765668, 25857409, 8895509
- BRF1: ExTRI2 (5 up, 1 down); PMID 28972307, 23054611, 25400119
- BRMS1: ExTRI2 (3 up, 0 down); PMID 26821020
- BSG: ExTRI2, GEREDB (3 up, 0 down); PMID 20388736, 36197688
- BTF3: ExTRI2; PMID 30315845
- BTF3P11: ExTRI2 (2 up, 0 down); PMID 27576059, 31971108, 15615494
- BTG2: ExTRI2, HTRI, TRRUST, DoRothEA_A (2 up, 7 down); PMID 19117054, 30115961, 24698107
- C3: ExTRI2, TFactS, NTNU Curated, DoRothEA_A (4 up, 1 down); PMID 8961270, 17478088, 10418989, 21212417, 12200415, 12634121, 10579340, 9618030
- C5AR1: ExTRI2; PMID 22406418
- C8orf44-SGK3: ExTRI2; PMID 25116117
- CA12: ExTRI2 (2 up, 0 down); PMID 18451179, 37936468, 36358871, 31636386, 33419253
- CA2: ExTRI2 (2 up, 1 down); PMID 11673272, 11698654, 9482667
- CACNA1A: ExTRI2; PMID 21700660
- CACNA1G: ExTRI2; PMID 21700660
- CACNA1H: ExTRI2; PMID 25958630, 19003958
- CACNA1I: ExTRI2; PMID 19710308, 25958630
- CALB1: ExTRI2, TFactS (2 up, 0 down); PMID 21325792, 7776978
- CAMP: ExTRI2; PMID 27832772
- CAPN8: ExTRI2 (2 up, 0 down); PMID 12150941
- CASP10: ExTRI2; PMID 20920219
- CASP3: ExTRI2 (5 up, 2 down); PMID 23271418, 27581038, 24216299, 20340172, 23733894, 22306526, 29701696, 29134746 and 1 more
- CASP7: ExTRI2 (3 up, 0 down); PMID 27089142, 31701491
- CASQ2: ExTRI2; PMID 21803942
- CAT: ExTRI2 (6 up, 0 down); PMID 21920899, 23911387, 15696052, 2119495, 10967555, 28599865, 8300756
- CAV1: ExTRI2, NTNU Curated, DoRothEA_A (6 up, 3 down); PMID 12138116, 18414489, 35409055, 16423895, 17091190, 24047697, 21255851, 20049322 and 3 more
- CAV3: ExTRI2 (3 up, 0 down); PMID 22569348
- CBS (cystathionine beta-synthase): ExTRI2 (12 up, 0 down); PMID 30277497, 36476832, 30317617
- CCKAR: ExTRI2 (4 up, 0 down); PMID 18000302, 31593742, 27702603
- CCL18: ExTRI2; PMID 30779215
- CCL2: ExTRI2, CytReg, GEREDB (6 up, 5 down); PMID 17932106, 20404154, 32356397, 36142876, 7836768, 24371584, 23804112, 34374249 and 3 more
- CCN5: ExTRI2, DoRothEA_A (11 up, 0 down); PMID 18414489, 33660790, 23770244, 37343316, 15798095, 12659671, 17308090, 10944450 and 2 more
- CCNA2: ExTRI2, TRRUST (2 up, 1 down); PMID 17681750, 32840291, 23135751, 30038716
- CCNB1: ExTRI2 (3 up, 0 down); PMID 20103625, 30890499
- CCND1: ExTRI2, TRRUST, TFactS, SIGNOR, NTNU Curated, DoRothEA_A (114 up, 18 down); PMID 12554765, 15178330, 17681750, 12929585, 22892083, 15808510, 22948256, 15282324 and 147 more
- CCND2: ExTRI2; PMID 35792284, 10935479
- CCNE1: ExTRI2, GEREDB (3 up, 1 down); PMID 18310301, 16326831, 24333731, 35792284, 32234386, 32061162, 32840291
- CCR6: ExTRI2; PMID 29526632
- CD38: ExTRI2; PMID 30619097
- CD40: ExTRI2 (2 up, 2 down); PMID 16797503, 27585815
- CD40LG: ExTRI2 (5 up, 1 down); PMID 11764210, 16797503, 16755656
- CD44 (CD44 molecule (IN blood group)): ExTRI2 (4 up, 2 down); PMID 30179299, 33047155, 27163843, 11496303, 33181973, 29673760, 36054915, 9131272 and 1 more
- CD55: ExTRI2 (3 up, 1 down); PMID 31611744, 33246308, 32234386
- CD79A: ExTRI2; PMID 19549820
- CD86: ExTRI2, HTRI, DoRothEA_A (2 up, 0 down); PMID 20034404, 18322171, 27585815
- CDH11: ExTRI2; PMID 25006014
- CDH2: ExTRI2; PMID 10403573, 21796367, 37704382
- CDK1: ExTRI2 (3 up, 1 down); PMID 25848700, 30104711, 30038716, 9416832
- CDKN1A: ExTRI2, TRRUST, TFactS, SIGNOR, NTNU Curated, DoRothEA_A (31 up, 16 down); PMID 11517191, 15378598, 16628468, 17681750, 11274368, 12151347, 15557281, 16469747 and 43 more
- CDKN1C: ExTRI2, NTNU Curated (2 up, 0 down); PMID 17173074
- CDKN3: ExTRI2; PMID 23688837
- CEBPA: ExTRI2 (2 up, 1 down); PMID 31100494, 17716978, 32234386, 17950008
- CEBPB: ExTRI2, TRRUST, DoRothEA_A; PMID 19652226, 18414489, 11784056
- CENPI (centromere protein I): ExTRI2; PMID 28977935
- CEP55: ExTRI2; PMID 18714348
- CERS4: ExTRI2; PMID 25451689
- CERS6 (ceramide synthase 6): ExTRI2; PMID 25451689
- CFTR: ExTRI2; PMID 18499763
- CHAT: ExTRI2, TRRUST, DoRothEA_A; PMID 10037443, 27254005, 32857999, 10391490, 10564741, 23264616
- CHGA: ExTRI2 (2 up, 0 down); PMID 12180238, 11687975, 11245479
- CITED1: ExTRI2; PMID 37322548, 21700660
- CITED2: ExTRI2; PMID 23811274
- CKB: ExTRI2, NTNU Curated (10 up, 0 down); PMID 10411295, 17272396, 11746525, 8031708, 7935428, 10731641, 19948032, 1569966 and 4 more
- CLCN3: ExTRI2 (2 up, 0 down); PMID 28419445
- CLDN1: ExTRI2; PMID 23844228
- CLDN2: ExTRI2; PMID 33407452
- CLDN6: ExTRI2 (2 up, 0 down); PMID 21847400, 21847390
- CLEC2D: ExTRI2; PMID 12746323
- CLOCK: ExTRI2 (4 up, 0 down); PMID 24789043
- CMPK1: ExTRI2; PMID 21397017, 35175101
- CNR2: ExTRI2; PMID 27213582
- COL11A2: ExTRI2; PMID 33075375
- COL22A1: ExTRI2; PMID 33640015
- COL2A1: ExTRI2, GEREDB (3 up, 1 down); PMID 20346402, 25081415
- COX6A2: ExTRI2; PMID 29416685
- COX6B2: ExTRI2; PMID 29416685
- COX6C (cytochrome c oxidase subunit 6C): ExTRI2; PMID 29416685
- COX8C: ExTRI2; PMID 29416685
- CP: ExTRI2; PMID 7915705
- CRABP2: ExTRI2, GEREDB (3 up, 0 down); PMID 15870697, 34932899
- CREB1: ExTRI2 (4 up, 0 down); PMID 15544930, 26069273, 23911387, 12207000, 26348925
- CRH: ExTRI2, TRRUST, TFactS, SIGNOR, NTNU Curated, DoRothEA_A (14 up, 7 down); PMID 12161509, 8408641, 15126558, 18597742, 18404132, 22033279, 15564578, 17947358 and 2 more
- CRHBP: ExTRI2, TRRUST, TFactS, GOA, DoRothEA_A (5 up, 0 down); PMID 15345745
- CRHR2: ExTRI2 (3 up, 0 down); PMID 24035863
- CRP (C-reactive protein): ExTRI2; PMID 15518626, 19446283, 11997270
- CRYGC: ExTRI2; PMID 29774067
- CSF1: ExTRI2 (2 up, 0 down); PMID 36517023, 38141931
- CSF2: ExTRI2; PMID 15245433
- CSNK2A2: ExTRI2 (2 up, 0 down); PMID 27012497, 26703694
- CST1: ExTRI2; PMID 29774067
- CTH: ExTRI2 (11 up, 0 down); PMID 29254196, 30277497, 25825815, 30317617, 34201701
- CTNNB1: ExTRI2, TRRUST, DoRothEA_A (11 up, 10 down); PMID 16628468, 37468102, 26990689, 23843035, 25487922, 26432349, 32698024, 10403573 and 8 more
- CTSD: ExTRI2, HTRI, TRRUST, NTNU Curated, DoRothEA_A (35 up, 4 down); PMID 8195246, 18414489, 10037443, 19569049, 11165043, 16219765, 19383337, 2350335 and 32 more
- CTSS: ExTRI2; PMID 23219593
- CXCL11: ExTRI2; PMID 30051594
- CXCL12: ExTRI2, TRRUST, TFactS, GOA, CytReg, DoRothEA_A (14 up, 2 down); PMID 18563714, 24824367, 24015267, 26435001, 12586845, 35579936, 32154948, 27714847 and 7 more
- CXCR2: ExTRI2; PMID 30233217
- CYCS: ExTRI2 (2 up, 0 down); PMID 18354059, 22197727
- CYP11A1: ExTRI2, GEREDB (4 up, 1 down); PMID 11500981, 20410197, 18511507
- CYP19A1: ExTRI2, TRRUST, TFactS, SIGNOR, DoRothEA_A (28 up, 15 down); PMID 12839940, 11973645, 26071589, 19605792, 19299445, 27167072, 30686017, 19556341 and 28 more
- CYP1A1: ExTRI2, HTRI, TRRUST, GEREDB, DoRothEA_A (23 up, 18 down); PMID 16972788, 15837795, 15858227, 16010691, 20716622, 19470599, 9920887, 15964790 and 25 more
- CYP1B1: ExTRI2, TRRUST, TFactS, DoRothEA_A (24 up, 3 down); PMID 15126349, 18414489, 19470599, 16010691, 16112414, 29362861, 15301869, 35812067 and 17 more
- CYP26A1: ExTRI2 (2 up, 0 down); PMID 32088792, 11025452
- CYP26B1: ExTRI2 (2 up, 0 down); PMID 29388081, 32088792
- CYP2A13: ExTRI2 (2 up, 1 down); PMID 10462534, 29338386
- CYP2A6: ExTRI2 (6 up, 0 down); PMID 17646279, 15084249, 29338386, 29621538
- CYP2B6: ExTRI2 (10 up, 0 down); PMID 26585126, 22484313, 20079471, 15084249, 22761658, 29621538, 12738724
- CYP2C9: ExTRI2, NTNU Curated (6 up, 0 down); PMID 21493749, 24960263, 27273787, 20167002
- CYP2E1: ExTRI2; PMID 29362861
- CYP4Z1: ExTRI2; PMID 26980484
- CYP7B1 (cytochrome P450 family 7 subfamily B member 1): ExTRI2, GEREDB (6 up, 1 down); PMID 16606610, 16720094, 18790053
- DACH1: NTNU Curated; PMID 19605405
- DBH: ExTRI2 (4 up, 0 down); PMID 21062376, 11914591, 32599255, 35483611
- DCT: ExTRI2, TRRUST (2 up, 0 down); PMID 15892717, 29104663
- DDAH1: ExTRI2 (2 up, 0 down); PMID 22982060, 20011585
- DDAH2: ExTRI2; PMID 20011585
- DEPTOR: ExTRI2; PMID 31189691, 33419253
- DGCR5: ExTRI2; PMID 31319040
- DHCR24: ExTRI2, GEREDB (2 up, 0 down); PMID 19597241, 15954227
- DHCR7: ExTRI2; PMID 20011585
- DIABLO: ExTRI2 (2 up, 0 down); PMID 33492282
- DIO3OS: ExTRI2; PMID 36418319
- DLAT: ExTRI2; PMID 37740728
- DLG4: ExTRI2 (2 up, 0 down); PMID 37240356, 26969072
- DLK1: ExTRI2; PMID 29486135
- DLX3: ExTRI2; PMID 26674964
- DMP1: ExTRI2 (2 up, 0 down); PMID 35081258, 23345419, 28643917
- DNAAF4: NTNU Curated; PMID 22383464
- DNAJC12: ExTRI2 (2 up, 0 down); PMID 33718139
- DNM1L: ExTRI2; PMID 35455387
- DNMT3B: ExTRI2 (2 up, 1 down); PMID 27752157, 26980709, 37881785
- DPM2: ExTRI2 (3 up, 0 down); PMID 38050961
- DSCAM-AS1: ExTRI2 (3 up, 0 down); PMID 35885035, 29462945, 32503257, 33040318
- DSP: ExTRI2; PMID 31636386, 22963885
- DUSP1: ExTRI2; PMID 22534050
- DUSP22: ExTRI2; PMID 17384676
- DUSP4: ExTRI2 (2 up, 0 down); PMID 31401382
- DVL1: ExTRI2; PMID 31121307
- DYRK1B: ExTRI2; PMID 24590896
- E2F1: ExTRI2, TRRUST, TFactS, NTNU Curated, DoRothEA_A (15 up, 2 down); PMID 10446910, 12697671, 20215421, 22791811, 25221777, 17998543, 23770852, 23684557 and 5 more
- E4F1: ExTRI2; PMID 15579445
- EFNB2: ExTRI2; PMID 28454369
- EGF: ExTRI2, DoRothEA_A (2 up, 1 down); PMID 11011959, 2364377, 2292237
- EGFR (epidermal growth factor receptor): ExTRI2, TRRUST, TFactS, NTNU Curated, DoRothEA_A (22 up, 17 down); PMID 12421825, 12894229, 21705183, 8200909, 9269899, 10830317, 20043081, 31455760 and 28 more
- EGLN2: ExTRI2 (2 up, 0 down); PMID 11850811, 28036276
- EGR1: ExTRI2, TFactS, GEREDB (12 up, 2 down); PMID 11335712, 21777515, 25461906, 23505378, 34348778, 31711895, 35885035, 22147081 and 3 more
- EGR3: ExTRI2; PMID 26763249, 18424035, 15171706, 37999751
- EIF2AK3: ExTRI2 (3 up, 2 down); PMID 30890499, 24815720, 35290592, 31742207
- EIF4EBP1: ExTRI2; PMID 30050079
- ELF5: ExTRI2; PMID 23300383
- ELK1: ExTRI2 (2 up, 0 down); PMID 11773443, 26069273
- ELOVL2: ExTRI2 (2 up, 0 down); PMID 27788154
- ELOVL5: ExTRI2; PMID 27788154
- EMP1: NTNU Curated; PMID 10207076
- ENG: ExTRI2; PMID 32517280
- ENHO: ExTRI2 (2 up, 1 down); PMID 36014766, 35364299
- ENO1: ExTRI2; PMID 19655245
- ENPP2: ExTRI2; PMID 29328374
- ENTPD1: ExTRI2 (3 up, 0 down); PMID 36986520, 32663496, 31457100
- EP300: GEREDB; PMID 11279135, 16704985
- EPCAM (epithelial cell adhesion molecule): ExTRI2; PMID 29208367, 18794096
- EPHA2: ExTRI2; PMID 37816703, 18714348
- EPHB1: ExTRI2; PMID 25897495, 10988335
- EPHB2 (EPH receptor B2): ExTRI2 (2 up, 0 down); PMID 19357782, 22431513
- EPHB4: ExTRI2; PMID 28454369
- EPHX1 (epoxide hydrolase 1): ExTRI2, GEREDB; PMID 20383792
- EPN3: ExTRI2; PMID 34779498
- EPPIN: ExTRI2, GEREDB (2 up, 0 down); PMID 20410197
- ERAL1: ExTRI2 (3 up, 2 down); PMID 25448750, 19584059, 10970861, 16326419, 12576490
- ERBB3: ExTRI2 (4 up, 0 down); PMID 32771039, 23100016, 11162886, 21741601
- ERBB4: ExTRI2, NTNU Curated (6 up, 0 down); PMID 16912174, 33718139, 30458882, 27035115, 10537315, 19561640
- EREG: ExTRI2 (7 up, 2 down); PMID 28751448, 14963108, 30770492, 11867202, 29467940, 31226312, 10203582, 17962382 and 4 more
- ERLIN2: ExTRI2; PMID 30016800
- ERN1: ExTRI2 (2 up, 0 down); PMID 24815720, 35290592
- ESR1: TRRUST, NTNU Curated; PMID 16636675, 15171726
- ESR2: ExTRI2 (12 up, 10 down); PMID 15207704, 15986121, 15101093, 16739346, 26451596, 9348186, 12573528, 18155262 and 24 more
- ESRRB: ExTRI2 (2 up, 0 down); PMID 29843638
- ESRRG (estrogen related receptor gamma): ExTRI2 (2 up, 1 down); PMID 16324250, 15161930, 21056663
- ETS1: ExTRI2 (3 up, 0 down); PMID 26122040
- ETV4: ExTRI2, NTNU Curated (2 up, 0 down); PMID 16297865
- ETV5 (ETS variant transcription factor 5): ExTRI2; PMID 32325133
- EZH2: ExTRI2 (6 up, 1 down); PMID 20351197, 30941654, 31718595, 22184065, 19079346, 30022044
- F12: ExTRI2, TRRUST, SIGNOR, DoRothEA_A (9 up, 1 down); PMID 9794469, 11459781, 7588244, 8733013
- FABP4: ExTRI2; PMID 29486135, 27003841
- FASLG: ExTRI2 (7 up, 1 down); PMID 11714653, 18219273, 30787391, 18418063, 22888145, 12113885, 10556809, 24787658 and 1 more
- FBLN1: ExTRI2, GEREDB, DoRothEA_A (4 up, 0 down); PMID 15528301, 11850827, 10465000, 19308679
- FGF10: ExTRI2; PMID 22609821, 27640304
- FGF2: ExTRI2, GEREDB (5 up, 1 down); PMID 14999240, 36845134, 27349969, 15690126, 9828112
- FGF21: ExTRI2 (5 up, 0 down); PMID 30797705, 29718710
- FGF7: ExTRI2, GEREDB (7 up, 0 down); PMID 15311216, 15781986, 14999240, 19035303
- FGFR1: ExTRI2; PMID 26801869, 28945887, 20836672
- FGFR2: ExTRI2 (3 up, 0 down); PMID 11688962, 18845558, 23758675
- FGFR3: ExTRI2; PMID 27231484
- FGFR4: ExTRI2; PMID 29603419
- FHL1 (four and a half LIM domains 1): ExTRI2; PMID 25676585
- FIS1: ExTRI2; PMID 35455387
- FKBP4: ExTRI2; PMID 10718488
- FLT4: ExTRI2; PMID 37779428
- FMO3: ExTRI2 (2 up, 0 down); PMID 25460299, 35613310
- FN1: ExTRI2; PMID 34492267, 23305385
- FOS: ExTRI2, TRRUST, TFactS, NTNU Curated, DoRothEA_A (36 up, 4 down); PMID 10037443, 11726205, 21813366, 8114761, 9528985, 18414489, 24504099, 18478050 and 29 more
- FOSB: ExTRI2, NTNU Curated (3 up, 0 down); PMID 19574399
- FOSL2: ExTRI2; PMID 32234386
- FOXK2: ExTRI2; PMID 27773593
- FOXM1: ExTRI2, NTNU Curated (9 up, 4 down); PMID 20208560, 21763263, 20351808, 2875564, 33920089, 32066877, 25829806, 18714348 and 1 more
- FOXO1: ExTRI2, NTNU Curated, DoRothEA_A (3 up, 0 down); PMID 17482685, 26849466
- FOXP1: ExTRI2, TRRUST, DoRothEA_A (3 up, 0 down); PMID 21901488, 18414489, 30579865, 24410765
- FOXP3: ExTRI2 (3 up, 1 down); PMID 27035558, 29229929, 29666308
- FSTL1: ExTRI2; PMID 9351882
- FTO: ExTRI2; PMID 32089015
- FURIN: ExTRI2; PMID 32060422
- G6PD (glucose-6-phosphate dehydrogenase): ExTRI2; PMID 832420
- GAB2: ExTRI2 (2 up, 0 down); PMID 12140767
- GAD2: ExTRI2; PMID 17044036
- GADD45B: ExTRI2, TFactS; PMID 23684557, 17437852
- GAL: ExTRI2, TFactS; PMID 10342850
- GALNT7: ExTRI2; PMID 37947928
- GALR1: ExTRI2 (3 up, 0 down); PMID 27512003, 14764000
- GALR3: ExTRI2; PMID 27512003
- GAS5: ExTRI2 (2 up, 0 down); PMID 35381315
- GAS6: ExTRI2 (5 up, 0 down); PMID 17174935, 27771246, 19429434
- GATA3: ExTRI2 (5 up, 2 down); PMID 17616709, 19622763, 16237062, 31636386, 20130088, 27006379, 22607700, 24792166 and 3 more
- GCG: ExTRI2 (2 up, 0 down); PMID 32497626
- GCH1: ExTRI2, GEREDB (2 up, 0 down); PMID 17082313, 16650618, 19389836
- GCK: ExTRI2; PMID 11489814
- GDNF: ExTRI2; PMID 12777706
- GFAP: ExTRI2 (3 up, 1 down); PMID 23515288, 9645694, 17982251, 16575885, 35622273, 17300952
- GFRA1: ExTRI2; PMID 30040982
- GGH: ExTRI2 (15 up, 0 down); PMID 1915059, 8879992, 18407221, 30920620, 24284820, 8045971, 27459535, 20444909 and 2 more
- GH1: ExTRI2, NTNU Curated (6 up, 1 down); PMID 8625613, 9259323, 8045971, 24284820, 15131758, 17686882, 16133148, 21606321 and 2 more
- GHR: ExTRI2 (2 up, 0 down); PMID 12379490, 10499531
- GHRH: ExTRI2; PMID 33158965, 11159822
- GHRL: ExTRI2; PMID 17003276
- GJA1: ExTRI2, GEREDB (8 up, 1 down); PMID 15028626, 29180066, 22962310, 32610363, 33168517, 23247057, 12810571, 19523531
- GJA3: ExTRI2 (2 up, 0 down); PMID 23247057, 15028626
- GLCCI1: ExTRI2; PMID 36468710
- GLI1: ExTRI2 (4 up, 0 down); PMID 33347954, 19902354, 27277576, 17109907, 26927093
- GLS: ExTRI2; PMID 25683269
- GNRH1: ExTRI2 (13 up, 14 down); PMID 10630413, 8243805, 14583652, 8737386, 9221909, 12088877, 18032409, 10537130 and 30 more
- GPER1: ExTRI2 (15 up, 2 down); PMID 37279863, 27516013, 22430216, 19749156, 18467441, 23274518, 22576740, 21266576 and 12 more
- GREB1: ExTRI2, TRRUST, IntAct, SIGNOR, NTNU Curated, DoRothEA_A (36 up, 1 down); PMID 17666587, 21984905, 25303530, 22359603, 21907792, 18414489, 15345050, 11103799 and 39 more
- GRIN1: ExTRI2; PMID 12564383
- GRIN2D: ExTRI2, DoRothEA_A; PMID 20067795
- GRM5: ExTRI2; PMID 27266915
- GRN (granulin precursor): ExTRI2 (2 up, 0 down); PMID 11134521, 10760271
- GRPR: ExTRI2 (2 up, 0 down); PMID 26251419, 33189947, 30645633
- GSTM3: ExTRI2 (2 up, 0 down); PMID 30054830
- H19: ExTRI2 (7 up, 0 down); PMID 27845892, 10442637, 25944846, 25846769, 27129775, 37697303
- HADHB: ExTRI2; PMID 22375075, 23000159
- HAMP: ExTRI2; PMID 22792339
- HAS1: ExTRI2; PMID 21901291
- HBB: ExTRI2; PMID 8232305
- HDLBP: ExTRI2, TFactS (2 up, 0 down); PMID 12021179, 18155262
- HIF1A: ExTRI2 (15 up, 5 down); PMID 21897387, 31154466, 26598706, 30483700, 21304949, 28901388, 19577074, 24472707 and 13 more
- HIVEP3: ExTRI2; PMID 23178823
- HLF: ExTRI2; PMID 10555155
- HMGB1: ExTRI2; PMID 34182538
- HMGB1P5: ExTRI2; PMID 17922863
- HMOX1: ExTRI2 (12 up, 1 down); PMID 20081535, 18845176, 17656650, 19781563, 25593217, 21192278, 16330533, 23583297 and 3 more
- HNF4A: ExTRI2; PMID 21335072
- HNRNPK: ExTRI2; PMID 8089172, 33806648
- HOMER1: ExTRI2 (2 up, 0 down); PMID 31711895
- HOTAIR: ExTRI2 (2 up, 2 down); PMID 26364613, 25928008, 29469819, 24258260
- HOXA10: ExTRI2, HTRI, TFactS, DoRothEA_A (2 up, 0 down); PMID 17311863, 25307539, 33825866, 20181937, 15044858, 15890768, 16985261
- HOXA11-AS (HOXA11 antisense RNA): ExTRI2; PMID 31319040
- HOXA5: ExTRI2 (2 up, 0 down); PMID 33384715
- HOXB4: ExTRI2; PMID 22084016
- HOXB9: ExTRI2; PMID 21428455
- HOXC13 (homeobox C13): ExTRI2, NTNU Curated; PMID 19922474
- HOXC6: ExTRI2, NTNU Curated; PMID 21683083, 25725483
- HPGD: ExTRI2; PMID 23512947
- HPSE: ExTRI2 (9 up, 0 down); PMID 33306105, 17634531, 14695198, 34050190
- HSD17B1: ExTRI2; PMID 22362820
- HSD17B2: ExTRI2; PMID 3015631
- HSD17B8: ExTRI2, GEREDB (3 up, 0 down); PMID 18852215
- HSD3B1: ExTRI2, GEREDB (5 up, 0 down); PMID 20410197, 18511507, 29435998
- HSF1 (heat shock transcription factor 1): ExTRI2 (4 up, 0 down); PMID 31614463, 27713164, 12927369, 22515443
- HSP90AA1: ExTRI2; PMID 16324248, 12927369
- HSP90B1: ExTRI2; PMID 11568360
- HSPA13: ExTRI2; PMID 32234386
- HSPA1A: ExTRI2 (3 up, 0 down); PMID 11568360, 12927369, 15081317
- HSPA1B: ExTRI2; PMID 24303535
- HSPA5: ExTRI2; PMID 16579725, 24815720
- HSPB1: ExTRI2, TRRUST, TFactS, DoRothEA_A (9 up, 1 down); PMID 10960840, 25997407, 27179757, 24303535, 9815962, 20046026
- HSPB2: ExTRI2 (5 up, 0 down); PMID 15833836, 11251965, 8095853
- HSPB8: ExTRI2 (4 up, 0 down); PMID 18229450, 31614463, 28060751, 11085516
- HTRA2: ExTRI2, TRRUST (2 up, 0 down); PMID 21486948
- ID1: ExTRI2 (2 up, 0 down); PMID 22266866, 20031206
- ID2: ExTRI2 (3 up, 0 down); PMID 10555155, 15809228, 18070926
